TBC1D4 (Homo sapiens): relations recorded in PhosphoSitePlus

TBC1D4 has its phosphorylation controlled by AKT1 [PMID 11994271, 12637568, 15616009, 15919790, 16083285, 16880201 and 74 more]; CHEK1 [PMID 11994271, 12637568, 16083285, 16964243, 17617058, 18212344 and 58 more]; RPS6KA1 [PMID 11994271, 12637568, 16083285, 16880201, 16964243, 17130464 and 71 more]; SGK1 [PMID 11994271, 12637568, 16083285, 16880201, 16964243, 17130464 and 71 more].